Organism: Azospirillum brasilense

Member: UDP-glucose 4-epimerase, gene exoB, UniProt Q59083, EC 5.1.3.2
  UDP-alpha-D-glucose = UDP-alpha-D-galactose [RHEA:22168]
  Cofactors: NAD(+)

Pathway: galactose metabolism (carbohydrate metabolism) in Azospirillum brasilense.
